Text mining of the figure suggests these Homo sapiens genes: FASN, AKT1, ERBB2, AKT3, AKT2, MAPK1, MAPK3

Caption: Activation of caspase-2 by FASN inhibitors is mediated by the mTOR pathway. Upon FASN inhibition, the mTOR inhibitory protein REDD1 is induced and stimulates caspase-2 activation and apoptosis in FASN-sensitive ovarian cancer cells. On the other hand, in FASN-resistant ovarian cancer cells, REDD1 induction is impaired, but mTOR inhibitor treatment can substitute function of REDD1 and restore caspase-2-mediated sensitization of cells to apoptosis.
Paper: Metabolic Regulation of Apoptosis in Cancer. K. Matsuura, et al. Int Rev Cell Mol Biol. ;327:43-87. PMC5819894, F14
Pathway figure: Activation of caspase-2 by FASN inhibitors is mediated by the mTOR pathway
